4 reactions in ModelSEED biochemistry, ordered through shared intermediates.

1. rxn00762 | glycerol:NAD+ 2-oxidoreductase | NAD + Glycerol <=> NADH + H+ + Glycerone | EC 1.1.1.6; dG'0 4.1 +/- 2.3 kcal/mol (openTECR)
2. rxn00744 | ATP:glycerone phosphotransferase | ATP + Glycerone <=> ADP + H+ + Glycerone-phosphate | EC 2.7.1.29; dG'0 -3.1 +/- 1.5 kcal/mol (dGPredictor)
3. rxn00768 | glycerol hydro-lyase (3-hydroxypropanal-forming) | Glycerol => H2O + 3-Hydroxypropanal | EC 4.2.1.30; dG'0 -7.0 +/- 0.6 kcal/mol (eQuilibrator)
4. rxn02235 | propane-1,3-diol:NAD+ 1-oxidoreductase | NAD + 1,3-Propanediol <=> NADH + H+ + 3-Hydroxypropanal | EC 1.1.1.202; dG'0 6.9 +/- 0.3 kcal/mol (eQuilibrator)

These steps belong to the MetaCyc pathway superpathway of glycerol degradation to 1,3-propanediol.
Classes: Glycerol Degradation; Alcohol Degradation; Fermentation to Alcohols; ; Generation of Precursor Metabolite and Energy; Degradation/Utilization/Assimilation
Contains: glycerol degradation II; glycerol degradation III